Pyrroles
Mus musculus, Comparative Toxicogenomics Database, MeSH D011758

Effects on cell and tissue processes:
- Pyrroles analog results in increased apoptotic nuclear changes, in Cell Line, Tumor (PMID 30543781)
